A human disease entry

Genes
(NEDALVS) WASF1 (WASP family member 1)
(NEDIDHA) DOCK3 (dedicator of cytokinesis 3)
(NEDISHM) ZNF142 (zinc finger protein 142)
(NEDSSWI) DHPS (deoxyhypusine synthase)
(NEDMIAL) DHX30 (DExH-box helicase 30)
(NEDMOSBA) TMEM222 (transmembrane protein 222)
(NEDSGO) TBC1D2B (TBC1 domain family member 2B)
(NEDEGE) NBEA (neurobeachin)
(NEDSOA) THUMPD1 (THUMP domain 1 NAT10 acetyltransferase adaptor)
(NEDLBAS) AGO1 (argonaute RISC component 1)
(NEDLDS) TIAM1 (TIAM Rac1 associated GEF 1)
(NEDGBA) ATP9A (ATPase phospholipid transporting 9A (putative))
(NEDLAAD) CAPRIN1 (cell cycle associated protein 1)
(NEDOA) SNF8 (SNF8 subunit of ESCRT-II)
(NEDXSB) IQSEC2 (IQ motif and Sec7 domain ArfGEF 2)
(NEDVIL) PIP5K1C (phosphatidylinositol-4-phosphate 5-kinase type 1 gamma)
(NEDSTV) FSD1L (fibronectin type III and SPRY domain containing 1 like)
(NEDSIL) JKAMP (JNK1/MAPK8 associated membrane protein)

This disease is Syndromic neurodevelopmental disorder.
KEGG disease H02459
Category: Congenital malformation

Syndromic neurodevelopmental disorder (NED) is a group of disorders that have a number of clinical features in addition to intellectual disability and developmental delay. Many genes that cause these syndromes have been identified to date.

Subgroups
NED with movement abnormalities or hypotonia
NED with dysmorphic facies
NED with microcephaly
NED with structural brain abnormalities
NED with histone modification defect
NED with absent language and variable seizures (NEDALVS)
NED with impaired intellectual development, hypotonia, and ataxia (NEDIDHA)
NED with impaired speech and hyperkinetic movements (NEDISHM)
NED with seizures and speech and walking impairment (NEDSSWI)
NED with severe motor impairment and absent language (NEDMIAL)
NED with motor and speech delay and behavioral abnormalities (NEDMOSBA)
NED with seizures and gingival overgrowth (NEDSGO)
NED with early-onset generalized epilepsy (NEDEGE)
NED with speech delay and variable ocular anomalies (NEDSOA)
NED with language delay and behavioral abnormalities, with or without seizures (NEDLBAS)
NED with language delay and seizures (NEDLDS)
NED with poor growth and behavioral abnormalities (NEDGBA)
NED with language impairment, autism, and attention deficit-hyperactivity disorder (NEDLAAD)
NED plus optic atrophy (NEDOA)
X-linked NED with poor or absent speech and behavioral abnormalities (NEDXSB)
NED with intellectual, visual, and language impairment (NEDVIL)
NED with seizures, spastic tetraparesis, and vision impairment (NEDSTV)
NED with seizures and impaired intellectual and language development (NEDSIL)

Classification
Human diseases in ICD-11 classification > 20 Developmental anomalies > LD90  Conditions with disorders of intellectual development as a relevant clinical feature

Cross-references
ICD-11: LD90.Y
OMIM: 618707 618292 618425 618088 618480 617804 617977 618651 618076 619470 619323 619157 619989 620292 619908 620242 620782 620784 301164 621635 621643 621533

References
Ito Y et al. De Novo Truncating Mutations in WASF1 Cause Intellectual Disability with Seizures. Am J Hum Genet 103:144-153 (2018) PMID:29961568 [NEDALVS]
Oegema R et al. Correction: Human mutations in integrator complex subunits link transcriptome integrity to brain development. PLoS Genet 13:e1006923 (2017) doi:10.1371/journal.pgen.1006923
Wiltrout K et al. Variants in DOCK3 cause developmental delay and hypotonia. Eur J Hum Genet 27:1225-1234 (2019) PMID:30976111 [NEDIDHA]
Khan K et al. Recessive variants in ZNF142 cause a complex neurodevelopmental disorder with intellectual disability, speech impairment, seizures, and dystonia. Genet Med 21:2532-2542 (2019) PMID:31036918 [NEDISHM]
Ganapathi M et al. Recessive Rare Variants in Deoxyhypusine Synthase, an Enzyme Involved in the Synthesis of Hypusine, Are Associated with a Neurodevelopmental Disorder. Am J Hum Genet 104:287-298 (2019) PMID:30661771 [NEDSSWI]
Lessel D et al. De Novo Missense Mutations in DHX30 Impair Global Translation and Cause a Neurodevelopmental Disorder. Am J Hum Genet 102:196 (2018) PMID:29304375 [NEDMIAL]
Salpietro V et al. AMPA receptor GluA2 subunit defects are a cause of neurodevelopmental disorders. Nat Commun 10:3094 (2019) doi:10.1038/s41467-019-10910-w
Vantroys E et al. Severe hepatopathy and neurological deterioration after start of valproate treatment in a 6-year-old child with mitochondrial tryptophanyl-tRNA synthetase deficiency. Orphanet J Rare Dis 13:80 (2018) PMID:29783990 [NEDMIAL]
Polla DL et al. Biallelic variants in TMEM222 cause a new autosomal recessive neurodevelopmental disorder. Genet Med 23:1246-1254 (2021) PMID:33824500 [NEDMOSBA]
Harms FL et al. Biallelic loss-of-function variants in TBC1D2B cause a neurodevelopmental disorder with seizures and gingival overgrowth. Hum Mutat 41:1645-1661 (2020) PMID:32623794 [NEDSGO]
Mulhern MS et al. NBEA: Developmental disease gene with early generalized epilepsy phenotypes. Ann Neurol 84:788-795 (2018) PMID:30269351 [NEDEGE]
Broly M et al. THUMPD1 bi-allelic variants cause loss of tRNA acetylation and a syndromic neurodevelopmental disorder. Am J Hum Genet 109:587-600 (2022) PMID:35196516 [NEDSOA]
Schalk A et al. De novo coding variants in the AGO1 gene cause a neurodevelopmental disorder with intellectual disability. J Med Genet 59:965-975 (2022) PMID:34930816 [NEDLBAS]
Lu S et al. Loss-of-function variants in TIAM1 are associated with developmental delay, intellectual disability, and seizures. Am J Hum Genet 109:571-586 (2022) PMID:35240055 [NEDLDS]
Mattioli F et al. Biallelic truncation variants in ATP9A are associated with a novel autosomal recessive neurodevelopmental disorder. NPJ Genom Med 6:94 (2021) PMID:34764295 [NEDGBA]
Pavinato L et al. CAPRIN1 haploinsufficiency causes a neurodevelopmental disorder with language impairment, ADHD and ASD. Brain 146:534-548 (2023) PMID:35979925 [NEDLAAD]
Brugger M et al. Bi-allelic variants in SNF8 cause a disease spectrum ranging from severe developmental and epileptic encephalopathy to syndromic optic atrophy. Am J Hum Genet 111:594-613 (2024) PMID:38423010 [NEDOA]
Nakashima M et al. C-terminal truncations in IQSEC2: implications for synaptic localization, guanine nucleotide exchange factor activity, and neurological manifestations. J Hum Genet 69:119-123 (2024) PMID:38200111 [NEDXSB]
Morleo M et al. De novo missense variants in phosphatidylinositol kinase PIP5KIgamma underlie a neurodevelopmental syndrome associated with altered phosphoinositide signaling. Am J Hum Genet 110:1377-1393 (2023) PMID:37451268 [NEDVIL]
Serpieri V et al. Bi-allelic variants in FSD1L cause a neurodevelopmental disorder overlapping with L1 syndrome. Am J Hum Genet 113:600-615 (2026) PMID:41720098 [NEDSTV]
Chacon-Millan P et al. Bi-allelic loss-of-function variants in JKAMP cause a neurodevelopmental syndrome associated with dysregulation of GPR37 trafficking. Am J Hum Genet 113:562-581 (2026) PMID:41643666 [NEDSIL]
